Organism: Homo sapiens
Source: miRTarBase
Content: experimentally tested microRNA to target interactions; genes are those of the organism named

Repressed targets with strong evidence (1):
- NAIP (NLR family apoptosis inhibitory protein): Luciferase reporter assay, qRT-PCR, Western blotting (site CAAUUAUACCUAAAUAAAACUGG); PMID 31797406

Weak evidence from HITS-CLIP, PMID 19536157 (4):
DMWD, PAFAH2, PLCL1, TXNDC17

Weak evidence from HITS-CLIP, PMID 23313552 (5):
ETS1 KLF10 VKORC1L1 MEAF6 HS2ST1

Weak evidence from HITS-CLIP, PMID 23706177 (1):
- AGO2 (argonaute RISC catalytic component 2)

Weak evidence from HITS-CLIP, PMID 23824327 (26):
TAS2R30, ADAMTS5, WNT4, EDIL3, PKP1, ABCC12, PCSK2, DUSP28, FAM174B, DUSP6, ARHGAP1, KLF7, SYT7, COG6, CXCR6, EDN1, NMNAT2, ERBB3, CREBBP, UNC5D, TMEM59, GPATCH8, MYCL, MPRIP, GNAI2,
SBNO1

Weak evidence from HITS-CLIP, PMID 24906430 (2):
- CTBP2 (C-terminal binding protein 2)
- CPEB3 (cytoplasmic polyadenylation element binding protein 3)

Weak evidence from HITS-CLIP, PMID 27418678 (8):
- RAB3IP (RAB3A interacting protein)
- ASB8 (ankyrin repeat and SOCS box containing 8)
- MIMS2 (mitochondrial inner membrane structural 2)
- DMXL1 (Dmx like 1)
- ELAVL3 (ELAV like RNA binding protein 3)
- PDE3A (phosphodiesterase 3A)
- ZNF860 (zinc finger protein 860)
- COA7 (cytochrome c oxidase assembly factor 7)

Weak evidence from HITS-CLIP, PMID 28735896 (2):
PPIL6, RGS2

Weak evidence from PAR-CLIP, PMID 20371350 (13):
- ARL6IP1 (ARL6 interacting reticulophagy regulator 1)
- FAM3C (FAM3 metabolism regulating signaling molecule C)
- FOXO3 (forkhead box O3)
- FZR1 (fizzy and cell division cycle 20 related 1)
- IGFBP5 (insulin like growth factor binding protein 5)
- JAML (junction adhesion molecule like)
- JUN (Jun proto-oncogene, AP-1 transcription factor subunit)
- KRAS (KRas proto-oncogene, GTPase)
- MYLK (myosin light chain kinase)
- RAB22A (RAB22A, member RAS oncogene family)
- SINHCAF (SIN3-HDAC complex associated factor)
- VIM (vimentin)
- ZBTB7A (zinc finger and BTB domain containing 7A)

Weak evidence from PAR-CLIP, PMID 21572407 (10):
MAP3K3, NPTN, PDZD8, RAD23B, RRM2, SLC17A5, SLC25A46, SZRD1, ZBTB41, ZNF620

Weak evidence from PAR-CLIP, PMID 22012620 (9):
CCDC80 MYO10 ESRP2 UCP1 MLLT10 RBM43 G3BP1 ZBTB5 PPP1R3B

Weak evidence from PAR-CLIP, PMID 22100165 (3):
BAG2 IMP3 KIF1C

Weak evidence from PAR-CLIP, PMID 22291592 (3):
TNPO2, GPAM, TLN2

Weak evidence from PAR-CLIP, PMID 23446348 (7):
- DNAAF2 (dynein axonemal assembly factor 2)
- GPR180 (G protein-coupled receptor 180)
- H2AC12 (H2A clustered histone 12)
- MNX1 (motor neuron and pancreas homeobox 1)
- PAGR1 (PAXIP1 associated glutamate rich protein 1)
- SRSF2 (serine and arginine rich splicing factor 2)
- ZNRF2 (zinc and ring finger 2)

Weak evidence from PAR-CLIP, PMID 23592263 (29):
ACTB ARPP19 BCAT1 CCDC6 DYRK2 EIF1 FBXW7 FOXN2 GATAD2A H3-3B H3-5 HMGB2 IL6ST IRF2BP2 ITPR1 LONRF1 MRPL9 MSMO1 PLA2G2D PTEN RDH10 SET SGMS1 SNRNP27 SUMO2
TMED5 TMEM64 ZFYVE9 ZNF460

Weak evidence from PAR-CLIP, PMID 24398324 (1):
- SVOP (SV2 related protein)

Weak evidence from PAR-CLIP, PMID 26701625 (1):
- TTL (tubulin tyrosine ligase)

Weak evidence from PAR-CLIP, PMID 27292025 (4):
EEF1A1, RACK1, TPR, ZNF514

microRNA: hsa-miR-4328
